QishenYiqi dripping pill protects against myocardial ischemia/reperfusion injury via suppressing excessive autophagy and NLRP3 inflammasome based on network pharmacology and experimental pharmacology
QishenYiqi dripping pill protects against myocardial ischemia/reperfusion injury via suppressing excessive autophagy and NLRP3 inflammasome based on network pharmacology and experimental pharmacology. Meng Li, et al. Front Pharmacol. 2022;13:981206. PMC9507923, F2

KEGG pathway enrichment analysis. (A): The color of circles represented the p values, and the size of circles represented the count. (B): The target proteins were marked bright red on the KEGG pathway map, PI3K-Akt signaling pathway. (C): The target proteins were marked bright red on the KEGG pathway map, NOD-like receptor signaling pathway.

Automatic matches of the figure's words to Homo sapiens gene names (unchecked): EGFR, TNF, APP, GAN
Automatic matches of the figure's words to Mus musculus gene names (unchecked): Egfr, Tnf, App, Gan, ap
